MNXR194251: reaction in the MetaNetX namespace

Reaction: cholesteryl (7Z)-octadecenoate (MNXM1116554) + CoA (MNXM727276) = cholesterol (MNXM726122) + (7Z)-octadecenoyl-CoA (MNXM744519)
Mass and charge balanced.
Compounds:
- cholesteryl (7Z)-octadecenoate (MNXM1116554; chebi:152049), C45H78O2, charge 0, SMILES CCCCCCCCCC/C=C\CCCCCC(=O)O[C@H]1CC[C@@]2(C)C(=CCC3C4CCC([C@H](C)CCCC(C)C)[C@@]4(C)CCC32)C1
- CoA (MNXM727276; chebi:57287), C21H32N7O16P3S, charge -4, SMILES CC(C)(COP(=O)([O-])OP(=O)([O-])OC[C@H]1O[C@@H](N2C=NC3=C2N=CN=C3N)[C@H](O)[C@@H]1OP(=O)([O-])[O-])[C@@H](O)C(=O)NCCC(=O)NCCS
- cholesterol (MNXM726122; chebi:16113), C27H46O, charge 0, SMILES CC(C)CCC[C@@H](C)[C@H]1CC[C@H]2[C@@H]3CC=C4C[C@@H](O)CC[C@]4(C)[C@H]3CC[C@]12C
- (7Z)-octadecenoyl-CoA (MNXM744519; chebi:152050), C39H64N7O17P3S, charge -4, SMILES CCCCCCCCCC/C=C\CCCCCC(=O)SCCNC(=O)CCNC(=O)[C@H](O)C(C)(C)COP(=O)([O-])OP(=O)([O-])OC[C@H]1O[C@@H](N2C=NC3=C2N=CN=C3N)[C@H](O)[C@@H]1OP(=O)([O-])[O-]

The same reaction in each source database:
- Rhea 64328: (7Z)-octadecenoyl-CoA + cholesterol = cholesteryl (7Z)-octadecenoate + CoA
